HMO1 functions as a linker histone involved in chromatin assembly
Organism: Saccharomyces cerevisiae S288C
Type: Gene Ontology causal activity model
Gene products: HMO1

Activities:
1. activity of HMO1 [PMID 37432033]
   is causally upstream of or within chromatin organization [PMID 37432033]
Other statements:
- HMO1
- chromatin organization
- molecular_function